Organism: Micrococcineae
Source: RegPrecise 3
Regulator type: Transcription factor
Genomes: Brevibacterium linens BL2 (1 genes); Arthrobacter aurescens TC1 (1 genes); Arthrobacter sp. FB24 (1 genes); Janibacter sp. HTCC2649 (1 genes); Clavibacter michiganensis subsp. michiganensis NCPPB 382 (1 genes); Arthrobacter chlorophenolicus A6 (1 genes); Beutenbergia cavernae DSM 12333 (1 genes)
Most common sites: ACGACCACTTT-(4)-CAATTGGACCT-(7)-AAGACCAGTTC, AAGACCAGTAT-(3)-AAACTGGCTAT-(7)-AAGGCCAGTTT, GTAGCCAGTAT-(3)-AAACTGGATAT-(7)-AAGGCCAGTTT, GAGGCCACTGT-(4)-CAAGTGGCCAT-(7)-AGGGCCACTTG, GAGGCCACAGC-(4)-CGATTGGCATC-(7)-GCAACCCCCGG, AGGGCCAGTAT-(3)-AAACTGGCTAT-(7)-AATGCCAGTTG

Regulated gene orthologs, most conserved first:
- COG2364 (predicted membrane protein): 7 of 7 genomes (BlinB01002591, AAur_0775, Arth_0621, JNB_06009, CMM_0762, Achl_0749, Bcav_3925)

Regulog: PdxR3 - Micrococcineae
Biological process: Pyridoxine/pyridoxal homeostasis
Regulator family: GntR/MocR
